MNXR177090: RXN-8136.c

Reaction: Nitriles + sulfate = No-Alkenyl-Thiohydroximate-O-Sulfates
Not balanced or not checked.
Compounds:
- Nitriles (MNXM588123; seedM:cpd27670), CN*, charge 0, SMILES [*]C#N
- sulfate (MNXM58; chebi:16189), O4S, charge -2, SMILES O=S(=O)([O-])[O-]
- No-Alkenyl-Thiohydroximate-O-Sulfates (MNXM588133; seedM:cpd27675), CNO4S2*, charge -2, SMILES [*]C(=S)[N-]OS(=O)(=O)[O-]

The same reaction in each source database:
- ModelSEED rxn24645 (RXN-8136.c): No-Alkenyl-Thiohydroximate-O-Sulfates = Sulfate + Nitriles
